L-isoleucine biosynthesis in Corynebacterium kroppenstedtii (strain DSM 44385 / JCM 11950 / CIP 105744 / CCUG 35717)

Class: Amino-acid biosynthesis

Sub-pathway: L-isoleucine from 2-oxobutanoate
Step 2 of 4: Ketol-acid reductoisomerase (NADP(+)), gene ilvC (ckrop_1237), UniProt C4LJH6, EC 1.1.1.86
  (2R)-2,3-dihydroxy-3-methylbutanoate + NADP(+) = (2S)-2-acetolactate + NADPH + H(+) [RHEA:22068]
  (2R,3R)-2,3-dihydroxy-3-methylpentanoate + NADP(+) = (S)-2-ethyl-2-hydroxy-3-oxobutanoate + NADPH + H(+) [RHEA:13493]
  Cofactors: Mg(2+)
  Function: Involved in the biosynthesis of branched-chain amino acids (BCAA). Catalyzes an alkyl-migration followed by a ketol-acid reduction of (S)-2-acetolactate (S2AL) to yield (R)-2,3-dihydroxy-isovalerate. In the isomerase reaction, S2AL is rearranged via a Mg-dependent methyl migration to produce 3-hydroxy-3-methyl-2-ketobutyrate (HMKB). In the reductase reaction, this 2-ketoacid undergoes a metal-dependent reduction by NADPH to yield (R)-2,3-dihydroxy-isovalerate.
  Evidence for the pathway: by sequence model
Step 3 of 4: Dihydroxy-acid dehydratase, gene ilvD (ckrop_1242), UniProt C4LJI1, EC 4.2.1.9
  (2R)-2,3-dihydroxy-3-methylbutanoate => 3-methyl-2-oxobutanoate + H2O [RHEA:24809]
  (2R,3R)-2,3-dihydroxy-3-methylpentanoate => (S)-3-methyl-2-oxopentanoate + H2O [RHEA:27694]
  Cofactors: [2Fe-2S] cluster, Mg(2+)
  Function: Functions in the biosynthesis of branched-chain amino acids. Catalyzes the dehydration of (2R,3R)-2,3-dihydroxy-3-methylpentanoate (2,3-dihydroxy-3-methylvalerate) into 2-oxo-3-methylpentanoate (2-oxo-3-methylvalerate) and of (2R)-2,3-dihydroxy-3-methylbutanoate (2,3-dihydroxyisovalerate) into 2-oxo-3-methylbutanoate (2-oxoisovalerate), the penultimate precursor to L-isoleucine and L-valine, respectively.
  Evidence for the pathway: by sequence model
